Coniferin (cpd00565) in ModelSEED biochemistry

formula C16H22O8, charge 0, mass 342.0; SMILES COc1cc(/C=C/CO)ccc1O[C@@H]1O[C@H](CO)[C@@H](O)[C@H](O)[C@H]1O; InChIKey SFLMUHDGSQZDOW-FAOXUISGSA-N

Synonyms: 4-(3-hydroxyprop-1-en-1-yl)-2-methoxyphenyl beta-D-glucopyranoside; 4-O-(beta-D-glucosyl)-trans-coniferol; Coniferyl alcohol beta-D-glucoside; coniferyl alcohol-4-O-beta-D-glucopyranoside

KEGG C00761; MetaCyc CPD-1777; ChEBI 16220

Formed in:
- UDP-glucose + Coniferol => UDP + H+ + Coniferin (rxn01888, EC 2.4.1.111)
- D-Glucose + Coniferol => H2O + Coniferin (rxn01889, EC 3.2.1.126)
- beta-D-Glucose + Coniferol => H2O + Coniferin (rxn15348, EC 3.2.1.126)
- Coniferol + alpha-D-Glucose => H2O + Coniferin (rxn15349, EC 3.2.1.126)
- Coniferol + UDP-GLUCOSE => UDP + H+ + Coniferin (rxn17497, EC 2.4.1.111)
- Coniferin [inside] <=> Coniferin [outside] (rxn32087)